RHEA:49616: 2-hydroxy-2-methylpropanal dehydrogenase

Enzyme classification: EC 1.2.1.98, 2-hydroxy-2-methylpropanal dehydrogenase
Equation: 2-hydroxy-2-methylpropanal + NAD(+) + H2O = 2-hydroxy-2-methylpropanoate + NADH + 2 H(+)
Left side:
- 2-hydroxy-2-methylpropanal: CHEBI:131846; formula C4H8O2, charge 0; SMILES CC(C)(O)C=O
- NAD(+) [NAD(1−)]: CHEBI:57540; formula C21H26N7O14P2, charge -1; SMILES NC(=O)c1ccc[n+]([C@@H]2O[C@H](COP(=O)([O-])OP(=O)([O-])OC[C@H]3O[C@@H](n4cnc5c(N)ncnc54)[C@H](O)[C@@H]3O)[C@@H](O)[C@H]2O)c1
- H2O [water]: CHEBI:15377; formula H2O, charge 0; SMILES O
Right side:
- 2-hydroxy-2-methylpropanoate [2-hydroxyisobutyrate]: CHEBI:19641; formula C4H7O3, charge -1; SMILES CC(C)(O)C(=O)[O-]
- NADH [NADH(2−)]: CHEBI:57945; formula C21H27N7O14P2, charge -2; SMILES NC(=O)C1=CN([C@@H]2O[C@H](COP(=O)([O-])OP(=O)([O-])OC[C@H]3O[C@@H](n4cnc5c(N)ncnc54)[C@H](O)[C@@H]3O)[C@@H](O)[C@H]2O)C=CC1
- 2 x H(+) [hydron]: CHEBI:15378; formula H, charge 1; SMILES [H+]
Reaction SMILES (left to right): [H]C(=O)C(C)(C)O.NC(=O)C1=CC=C[N+]([C@@H]2O[C@H](COP(=O)([O-])OP(=O)([O-])OC[C@H]3O[C@@H](N4C=NC5=C4N=CN=C5N)[C@H](O)[C@@H]3O)[C@@H](O)[C@H]2O)=C1.[H]O[H]>>CC(C)(O)C(=O)[O-].NC(=O)C1=CN([C@@H]2O[C@H](COP(=O)([O-])OP(=O)([O-])OC[C@H]3O[C@@H](N4C=NC5=C4N=CN=C5N)[C@H](O)[C@@H]3O)[C@@H](O)[C@H]2O)C=CC1.[H+].[H+]
Status: approved, chemically balanced.
Cross-references: MetaCyc RXN-17603; KEGG R11350

Enzymes curated in Swiss-Prot (1 proteins, 1 organisms):
- Mycolicibacterium austroafricanum (Mycobacterium austroafricanum): mpdC, Hydroxyisobutyraldehyde dehydrogenase (Q3YAT5; experimental; PMID:16622053)

Literature: PMID:16622053
